RHEA:75895: marinoloyl-CoA C + holothin = thiomarinol C + CoA

Left side:
- marinoloyl-CoA C [marinoloyl-CoA C(4−)]: CHEBI:142976; formula C46H72N7O23P3S, charge -4; SMILES C/C(=C\C(=O)OCCCCCCCC(=O)SCCNC(=O)CCNC(=O)[C@H](O)C(C)(C)COP(=O)([O-])OP(=O)([O-])OC[C@H]1O[C@@H](n2cnc3c(N)ncnc32)[C@H](O)[C@@H]1OP(=O)([O-])[O-])C[C@@H]1OC[C@H](C/C=C/[C@@H](C)[C@H](C)O)[C@@H](O)[C@H]1O
- holothin: CHEBI:194488; formula C5H4N2OS2, charge 0; SMILES Nc1c2sscc-2[nH]c1=O
Right side:
- thiomarinol C: CHEBI:66222; formula C30H44N2O8S2, charge 0; SMILES C/C(=C\C(=O)OCCCCCCCC(=O)Nc1c2sscc-2[nH]c1=O)C[C@@H]1OC[C@H](C/C=C/[C@@H](C)[C@H](C)O)[C@@H](O)[C@H]1O
- CoA [coenzyme A(4−)]: CHEBI:57287; formula C21H32N7O16P3S, charge -4; SMILES CC(C)(COP(=O)([O-])OP(=O)([O-])OC[C@H]1O[C@@H](n2cnc3c(N)ncnc32)[C@H](O)[C@@H]1OP(=O)([O-])[O-])[C@@H](O)C(=O)NCCC(=O)NCCS
Reaction SMILES (left to right): C/C(=C\C(=O)OCCCCCCCC(=O)SCCNC(=O)CCNC(=O)[C@H](O)C(C)(C)COP(=O)([O-])OP(=O)([O-])OC[C@H]1O[C@@H](N2C=NC3=C2N=CN=C3N)[C@H](O)[C@@H]1OP(=O)([O-])[O-])C[C@@H]1OC[C@H](C/C=C/[C@@H](C)[C@H](C)O)[C@@H](O)[C@H]1O.NC1=C2SS/C=C\2NC1=O>>[H][C@@]1(C/C(C)=C/C(=O)OCCCCCCCC(=O)NC2=C3SS/C=C\3NC2=O)OC[C@H](C/C=C/[C@@H](C)[C@H](C)O)[C@@H](O)[C@H]1O.CC(C)(COP(=O)([O-])OP(=O)([O-])OC[C@H]1O[C@@H](N2C=NC3=C2N=CN=C3N)[C@H](O)[C@@H]1OP(=O)([O-])[O-])[C@@H](O)C(=O)NCCC(=O)NCCS
Status: approved, chemically balanced.
Cross-references: MetaCyc RXN-17563

Enzymes curated in Swiss-Prot (1 proteins, 1 organisms):
- Pseudoalteromonas sp. (strain SANK 73390): holE, Holothin acyltransferase (F8J3H2; physiological direction left-to-right; curator inference; PMID:25726835)

Literature: PMID:25726835
